R-linalool synthase
Rhea reaction RHEA:15809

Enzyme classification: EC 4.2.3.26, R-linalool synthase
Equation: (2E)-geranyl diphosphate + H2O = (R)-linalool + diphosphate
Left side:
- (2E)-geranyl diphosphate [geranyl diphosphate(3−)]: CHEBI:58057; formula C10H17O7P2, charge -3; SMILES CC(C)=CCC/C(C)=C/COP(=O)([O-])OP(=O)([O-])[O-]
- H2O [water]: CHEBI:15377; formula H2O, charge 0; SMILES O
Right side:
- (R)-linalool: CHEBI:28; formula C10H18O, charge 0; SMILES C=C[C@](C)(O)CCC=C(C)C
- diphosphate [diphosphate(3−)]: CHEBI:33019; formula HO7P2, charge -3; SMILES O=P([O-])([O-])OP(=O)([O-])O
Reaction SMILES (left to right): CC(C)=CCC/C(C)=C/COP(=O)([O-])OP(=O)([O-])[O-].[H]O[H]>>C=C[C@](C)(O)CCC=C(C)C.O=P([O-])([O-])OP(=O)([O-])O
Status: approved, chemically balanced.
Gene Ontology function: GO:0034008 R-linalool synthase activity
Cross-references: MetaCyc 4.2.3.26-RXN; KEGG R07632
Specific form of: (2E)-geranyl diphosphate + H2O = linalool + diphosphate (RHEA:68708)

Enzymes curated in Swiss-Prot (16 proteins, 12 organisms):
- Artemisia annua (Sweet wormwood): QH1, R-linalool synthase QH1, chloroplastic (Q9SPN0; experimental; PMID:10562427); QH5, R-linalool synthase QH5, chloroplastic (Q9SPN1; experimental; PMID:10562427)
- Cannabis sativa (Hemp) (Marijuana): TPS19BL, (E)-nerolidol synthase TPS18VF (A0A4Y5QZ62; physiological direction left-to-right; experimental; PMID:31138625)
- Hedychium coronarium (White butterfly ginger-lily): TPS8, Monoterpene synthase 8, chloroplastic (U5PZT6; physiological direction left-to-right; experimental; PMID:25056927)
- Lavandula angustifolia (Lavender): R-linalool synthase (Q2XSC5; experimental; PMID:17662687)
- Mentha aquatica (Water mint): R-linalool synthase, chloroplastic (Q8H2B4; experimental; PMID:12176064)
- Ocimum basilicum (Sweet basil): LIS, R-linalool synthase, chloroplastic (Q5SBP3; experimental; PMID:15516500)
- Picea glauca (White spruce) (Pinus glauca): TPS-Lin, (R)-linalool synthase, chloroplastic (F2XF93; experimental; PMID:21385377)
- Picea sitchensis (Sitka spruce) (Pinus sitchensis): TPS-Lin-2, (R)-linalool synthase 2, chloroplastic (C0PPR1; experimental; PMID:21385377); TPS-Lin-1, (R)-linalool synthase 1, chloroplastic (F2XFA6; experimental; PMID:21385377)
- Psilocybe cubensis (Psychedelic mushroom) (Stropharia cubensis): cubB, Bifunctional mono-/sesquiterpene synthase cubB (A0A8H7XMX0; physiological direction left-to-right; experimental; PMID:40318115); cubE, Sesquiterpene synthase cubE (A0A8H7XQ49; physiological direction left-to-right; experimental; PMID:40318115); cubD, Sesquiterpene synthase cubD (A0A8H8CFI5; physiological direction left-to-right; experimental; PMID:40318115)
- Solanum lycopersicum (Tomato) (Lycopersicon esculentum): TPS5, (R)-linalool synthase TPS5, chloroplastic (Q1XBU5; experimental; PMID:17440821)
- Streptomyces clavuligerus: SCLAV_p1185, R-linalool synthase (D5SL78; experimental; PMID:28966840)
- Zea mays (Maize): TPS1, Acyclic sesquiterpene synthase (Q84ZW8; physiological direction left-to-right; experimental; PMID:12481088)

Literature: PMID:10562427, PMID:12176064, PMID:17440821, PMID:21385377, PMID:15516500, PMID:17662687
